Drought stress effects on maize ovary tissue at 1
Effects of Drought on Gene Expression in Maize Reproductive and Leaf Meristem Tissue Revealed by RNA-Seq. Akshay Kakumanu, et al. Plant Physiol. 2012 Oct;160(2):846-867. PMC3461560, F8

Overview of drought stress effects on maize ovary tissue at 1 . The core figure is drawn according to Systems Biology Graphical Notation Activity Flow specifications (Level 1 Version 1) using Virginia Tech’s Beacon software. Shaded colors group glyphs with similar processes or events. The relationships, or arcs, express the nature of the influence (positive, negative, or unknown) between the glyphs and summarize this paper’s findings along with support from the literature. References , , and support and provide metabolite measurements for the carbon metabolism relationships under drought perturbation. Reference supports the positive influence of drought on the trehalose/raffinose pathway. References and substantiate the positive influence on low-sugar signaling. Reference and the review by associate α and δ expression to and drought stress. References and document increases in under drought stress.
